Citric Acid Cycle in Escherichia coli SE11
Subsystem of iECSE_1348, a genome-scale metabolic model of Escherichia coli SE11. It holds 14 reactions and 21 genes.

1. Fumarate reductase (FRD3), EC 1.3.99.1
   2-Demethylmenaquinol 8 + Fumarate => 2-Demethylmenaquinone 8 + Succinate  (cytosol)
   Genes: ECSE_4453 and ECSE_4454 and ECSE_4455 and ECSE_4456
   MetaNetX MNXR99639

2. Succinyl-CoA synthetase (ADP-forming) (SUCOAS), EC 6.2.1.5
   ATP + CoA + Succinate <=> ADP + Phosphate + Succinyl-CoA  (cytosol)
   Genes: ECSE_0787 and ECSE_0788
   Rhea 17664, 17663; KEGG R00405; MetaNetX MNXR104635

3. Fumarase (FUM), EC 4.2.1.2
   Fumarate + H2O <=> L-Malate  (cytosol)
   Genes: ECSE_1733 or ECSE_1732
   Rhea 12463, 12461; KEGG R01082; MetaNetX MNXR99705

4. Malate dehydrogenase (MDH), EC 1.1.1.37, 1.1.1.299
   L-Malate + NAD+ <=> H+ + NADH + Oxaloacetate  (cytosol)
   Genes: ECSE_3515
   Rhea 21432, 21433; KEGG R00342; MetaNetX MNXR101439

5. Citrate synthase (CS), EC 2.3.3.16, 2.3.3.1, 2.3.3.3
   Acetyl-CoA + H2O + Oxaloacetate => Citrate + CoA + H+  (cytosol)
   Genes: ECSE_0780
   Rhea 16847, 16846; KEGG R00351; MetaNetX MNXR96920

6. Aconitase (half-reaction A, Citrate hydro-lyase) (ACONTa), EC 4.2.1.3
   Citrate <=> Cis-Aconitate + H2O  (cytosol)
   Genes: ECSE_0118 or ECSE_1326
   Rhea 10230, 10229; KEGG R01325; MetaNetX MNXR95386

7. Aconitase (half-reaction B, Isocitrate hydro-lyase) (ACONTb), EC 4.2.1.3
   Cis-Aconitate + H2O <=> Isocitrate  (cytosol)
   Genes: ECSE_0118 or ECSE_1326
   Rhea 22145, 22144; KEGG R01900; MetaNetX MNXR95387

8. Isocitrate dehydrogenase (NADP) (ICDHyr), EC 1.1.1.42
   Isocitrate + NADP+ <=> 2-Oxoglutarate + CO2 + NADPH  (cytosol)
   Genes: ECSE_1202
   Rhea 19629, 19630; KEGG R00267; MetaNetX MNXR100781

9. 2-Oxogluterate dehydrogenase (AKGDH), EC 1.2.1.52, 2.3.1.61, 1.8.1.4, 1.2.4.2
   2-Oxoglutarate + CoA + NAD+ => CO2 + NADH + Succinyl-CoA  (cytosol)
   Genes: ECSE_0116 and ECSE_0785 and ECSE_0786
   Rhea 27789, 27788; KEGG R08549; MetaNetX MNXR95655

10. Citrate lyase (CITL), EC 4.1.3.6
   Citrate => Acetate + Oxaloacetate  (cytosol)
   Genes: (ECSE_0683 and ECSE_0684 and ECSE_0685) and ECSE_0682
   Rhea 10763, 10762; KEGG R00362; MetaNetX MNXR96731

11. Malate oxidase (MOX), EC 1.1.5.4
   L-Malate + O2 <=> Hydrogen peroxide + Oxaloacetate  (cytosol)
   Rhea 10513, 10512; KEGG R00360; MetaNetX MNXR101715

12. Malate dehydrogenase (ubiquinone 8 as acceptor) (MDH2)
   L-Malate + Ubiquinone-8 => Oxaloacetate + Ubiquinol-8  (cytosol)
   Genes: ECSE_2478
   Rhea 29084, 29086; MetaNetX MNXR101440

13. Malate dehydrogenase (menaquinone 8 as acceptor) (MDH3)
   L-Malate + Menaquinone 8 => Menaquinol 8 + Oxaloacetate  (cytosol)
   Genes: ECSE_2478
   Rhea 29090, 29089; MetaNetX MNXR101441

14. Fumarate reductase (FRD2)
   Fumarate + Menaquinol 8 => Menaquinone 8 + Succinate  (cytosol)
   Genes: ECSE_4453 and ECSE_4454 and ECSE_4455 and ECSE_4456
   Rhea 29216, 29215; MetaNetX MNXR99637